MNXR169614: reaction in the MetaNetX namespace

Reaction: reduced [NADPH--hemoprotein reductase] (MNXM1090405) + (7Z,10Z,13Z,16Z,19Z)-docosapentaenoate (MNXM726718) + O2 (MNXM735438) = oxidized [NADPH--hemoprotein reductase] (MNXM1090406) + 13,14-epoxy-(7Z,10Z,16Z,19Z)-docosatetraenoate (MNXM163115) + H2O (WATER)
Not balanced or not checked.
Compounds:
- reduced [NADPH--hemoprotein reductase] (MNXM1090405; rheaG:11964)
- (7Z,10Z,13Z,16Z,19Z)-docosapentaenoate (MNXM726718; chebi:77224), C22H33O2, charge -1, SMILES CC/C=C\C/C=C\C/C=C\C/C=C\C/C=C\CCCCCC(=O)[O-]
- O2 (MNXM735438; chebi:15379), O2, charge 0, SMILES O=O
- oxidized [NADPH--hemoprotein reductase] (MNXM1090406; rheaG:11965)
- 13,14-epoxy-(7Z,10Z,16Z,19Z)-docosatetraenoate (MNXM163115; chebi:133937), C22H33O3, charge -1, SMILES CC/C=C\C/C=C\CC1OC1C/C=C\C/C=C\CCCCCC(=O)[O-]
- H2O (WATER; mnx:WATER), H2O, charge 0, SMILES [H]O[H]

The same reaction in each source database:
- Rhea 51104: (7Z,10Z,13Z,16Z,19Z)-docosapentaenoate + reduced [NADPH--hemoprotein reductase] + O2 = 13,14-epoxy-(7Z,10Z,16Z,19Z)-docosatetraenoate + oxidized [NADPH--hemoprotein reductase] + H2O + H(+)
